Extracellular exchange in Escherichia coli str. K-12 substr. MG1655
Subsystem of iAF1260b, a genome-scale metabolic model of Escherichia coli str. K-12 substr. MG1655. It holds 299 reactions.
The model file names no subsystems; reactions are grouped by the subsystem or pathway that their identifiers have in BiGG, VMH, KEGG or MetaCyc, so a group may be only a fragment of its pathway.

Boundary reactions, extracellular space, both ways: Chloride; CO2; Co2+; Copper; Fe2+; Iron (Fe3+); H2O; H+; D-Glucose; Potassium; Phosphate; Magnesium; Manganese; Molybdate; Sodium; Ammonium; Sulfate; O2; Tungstate; Zinc; Calcium; Cob(I)alamin.

Boundary reactions, extracellular space, leaves the system: CMP; Core oligosaccharide lipid A; Coprogen; Coprogen unloaded (no Fe(III)); L-Carnitine; Cytosine; Cu+; Hydrogen cyanide; Cyanate; D-Cysteine; L-Cysteine; Cytidine; Deoxyadenosine; DAMP; Decanoate (n-C10:0); DCMP; Deoxycytidine; Dodecanoate (n-C12:0); DGMP; Deoxyguanosine; Dihydroxyacetone; DIMP C10H12N4O7P; Deoxyinosine; Dimethyl sulfide; Dimethyl sulfoxide; Dopamine; DTMP; DUMP; Deoxyuridine; (enterobacterial common antigen)x4 core oligosaccharide lipid A; Phosphoethanolamine KDO(2)-lipid (A); Enterochelin; Ethanolamine; Ethanesulfonate; D-Glucuronate; Ethanol; L-Glutamine; D-Fructose 6-phosphate; Formaldehyde; L-Glutamate; Glycine; D-Glyceraldehyde; Glycine betaine; Fe(III)dicitrate; Ferric 2,3-dihydroxybenzoylserine; Fe(III)hydroxamate; Fe(III)hydoxamate, unloaded; Ferrichrome; Glycerol 2-phosphate; Glycerol 3-phosphate; Glycerol; (R)-Glycerate; Glycolate; GMP; Guanosine; Oxidized glutathione; Reduced glutathione; GTP; Guanine; Ferrichrome minus Fe(III); Fe-enterobactin; Generic ferrioxamine-Fe-III; Ferroxamine minus Fe(3); Formate; D-Fructose; Fructoselysine; Hydrogen; Hydrogen peroxide; D-Fructuronate; L-Fucose; Hydrogen sulfide; Fumarate; D-Glucose 1-phosphate; Sn-Glycero-3-phosphocholine; Hepta-acylated core oligosaccharide lipid A (E. coli); Hepta-acylated KDO(2)-lipid (A); Hexadecanoate (n-C16:0); Sn-Glycero-3-phosphoethanolamine; Glycerophosphoglycerol; Hexadecenoate (n-C16:1); (R)-Propane-1,2-diol; Mercury charged 2; L-Histidine; L-Homoserine; Hexanoate (n-C6:0); Hypoxanthine; L-Idonate; Sn-Glycero-3-phospho-1-inositol; Glycerophosphoserine; D-Glucose 6-phosphate; Alpha-D-Galactose 1-phosphate; D-Galactose; Beta D-Galactose; D-Galactarate; D-Galactonate; L-Isoleucine; L-Galactonate; (S)-Propane-1,2-diol; Galactitol; D-Galacturonate; D-Glucosamine 6-phosphate; D-Glucosamine; IMP; Indole; Myo-Inositol; Inosine; Gamma-butyrobetaine; 1,4-alpha-D-glucan; GDP; D-Gluconate; Isethionic acid; KDO(2)-lipid IV(A); D-Glucarate; D-Glucuronate 1-phosphate; D-Lactate; 1,5-Diaminopentane; L-Lactate; 2',3'-Cyclic AMP; Lactose; L-Leucine; KDO(2)-lipid (A); Cold adapted KDO(2)-lipid (A); L-Lysine; Superoxide anion; Octadecanoate (n-C18:0); Octadecenoate (n-C18:1); Octanoate (n-C8:0); Ornithine; Orotate; Phenylacetaldehyde; L-Lyxose; D-Malate; L-Malate; Phenethylamine; 2',3'-Cyclic CMP; L-Phenylalanine; Protoheme; Maltose; Maltohexaose; Maltopentaose; Maltotriose; Maltotetraose; (R)-Pantothenate; Propionate (n-C3:0); Propanal; D-Mannose 6-phosphate; 2',3'-Cyclic GMP; D-Mannose; 2(alpha-D-Mannosyl)-D-glycerate; Melibiose.

Boundary reactions, extracellular space, leaves the system: Phenylpropanoate; Phosphonate; L-Proline; L-Prolinylglycine; D-Methionine; L-Methionine; L-methionine-R-sulfoxide; L-Methionine Sulfoxide; Psicoselysine; O-Phospho-L-serine; Putrescine; Pyruvate; Myo-Inositol hexakisphosphate; Alpha-D-Ribose 5-phosphate; S-Methyl-L-methionine; 2',3'-Cyclic UMP; D-Mannitol; D-Ribose; L-Rhamnose; D-Sorbitol; D-Serine; Methanesulfonate; 2,3-diaminopropionate; Nitrous oxide; L-Serine; Shikimate; Nicotinate; Sulfur dioxide; Meso-2,6-Diaminoheptanedioate; Sulfite; Nickel; NMN; 2-Dehydro-3-deoxy-D-gluconate; Nitrite; Nitrate; Nitric oxide; Spermidine; Succinate; Sucrose; Sulfoacetate; L-tartrate; (O16 antigen)x4 core oligosaccharide lipid A; Taurine; 3,4-Dihydroxyphenylacetaldehyde; Thiocyanate; Thiamin; L-Threonine; L-Threonine O-3-phosphate; 3 AMP; Thymine; Thymidine; Trimethylamine; Trimethylamine N-oxide; Trehalose; 3 CMP; L-Tryptophan; Thiosulfate; Tetradecanoate (n-C14:0); Tetradecenoate (n-C14:1); Tyramine; L-Tyrosine; Phosphotyrosine; Guanosine 3 phosphate; UDP-N-acetyl-D-glucosamine; UDP-N-acetyl-D-galactosamine; UDPglucose; UDPgalactose; UDP-D-glucuronate; 3-hydroxycinnamic acid; UMP; Uracil; Urea; Uridine; L-Valine; Xanthine; 3-(3-hydroxy-phenyl)propionate; Xanthosine 5'-phosphate; Xanthosine; D-Xylose; L-Xylulose; 3 UMP; 4-Aminobutanoate; 4-Hydroxyphenylacetaldehyde; 5-Dehydro-D-gluconate; L-alanine-D-glutamate-meso-2,6-diaminoheptanedioate-D-alanine; L-alanine-D-glutamate-meso-2,6-diaminoheptanedioate; Acetate; Acetoacetate; Acetaldehyde; N-Acetyl-D-galactosamine 1-phosphate; N-Acetyl-D-galactosamine; N-Acetyl-D-glucosamine 1-phosphate; N-Acetyl-D-glucosamine; N-Acetyl-D-mannosamine; N-Acetylmuramate; N-Acetylneuraminate; 4-Amino-4-deoxy-L-arabinose modified core oligosaccharide lipid A; O-Acetyl-L-serine; Adenine; Adenosine; Adenosylcobalamin; Silver; Agmatine; 2-Oxoglutarate; Beta-Alanine; D-Alanine; L-Alanine; D-Alanyl-D-alanine; D-Allose; Allantoin; AMP; N-Acetyl-D-glucosamine(anhydrous)N-Acetylmuramic acid; L-Arabinose; Aerobactin minus Fe3; Aerobactin; L-Arginine; L-Ascorbate; L-Asparagine; Arsenite; L-Aspartate; Butyrate (n-C4:0); Butanesulfonate; Cobinamide; Cadmium; Cys Gly; Choline; Citrate.